Equation: norfluorocurarine + reduced [NADPH--hemoprotein reductase] + O2 = 18-hydroxynorfluorocurarine + oxidized [NADPH--hemoprotein reductase] + H2O + H(+)
Left side:
- norfluorocurarine: CHEBI:231650; formula C19H21N2O, charge 1; SMILES C/C=C1/C[NH+]2CC[C@]34C(=C(C=O)[C@H]1C[C@H]23)Nc1ccccc14
- reduced [NADPH--hemoprotein reductase]: GENERIC:11964; reactive part FMNH2 (CHEBI:57618)
- O2 [dioxygen]: CHEBI:15379; formula O2, charge 0; SMILES O=O
Right side:
- 18-hydroxynorfluorocurarine: CHEBI:231652; formula C19H21N2O2, charge 1; SMILES O=CC1=C2Nc3ccccc3[C@@]23CC[NH+]2C/C(=C/CO)[C@@H]1C[C@H]23
- oxidized [NADPH--hemoprotein reductase]: GENERIC:11965; reactive part FMN (CHEBI:58210)
- H2O [water]: CHEBI:15377; formula H2O, charge 0; SMILES O
- H(+) [hydron]: CHEBI:15378; formula H, charge 1; SMILES [H+]
Reaction SMILES (left to right): [H][C@@]12C[C@@H]3[NH+](CC[C@@]34C3=CC=CC=C3N/C4=C/1C=O)C/C2=C/C.CC1=C(C)C=C2C(=C1)NC1=C(NC(=O)NC1=O)N2C[C@H](O)[C@H](O)[C@H](O)COP(=O)([O-])[O-].O=O>>[H][C@@]12C[C@@H]3[NH+](CC[C@@]34C3=CC=CC=C3N/C4=C/1C=O)C/C2=C/CO.CC1=C(C)C=C2C(=C1)/N=C1/C(=O)[N-]C(=O)N=C1N2C[C@H](O)[C@H](O)[C@H](O)COP(=O)([O-])[O-].[H]O[H].[H+]
Status: approved, chemically balanced.

Enzymes curated in Swiss-Prot (2 proteins, 2 organisms):
- Strychnos nux-vomica (Poison nut) (Strychnine tree): NO (P0DO82; physiological direction left-to-right; experimental; PMID:35794473)
- Strychnos sp: NO (P0DO91; physiological direction left-to-right; experimental; PMID:35794473)

Literature: PMID:35794473

Enzyme classification: EC 1.14.14.188, norfluorocurarine 18-hydroxylase
Cross-references: MetaCyc RXN-22115; KEGG R13332
Rhea entry RHEA:80907.
